Estrone
Ictalurus punctatus, Comparative Toxicogenomics Database, MeSH D004970

Estrone binds to protein:
- ESR1, ESR2 (PMID 19913605)
